Automatic matches of the figure's words to Homo sapiens gene names (unchecked): MAPK8, CASP6, CASP2, CASP5, CASP9, CASP7, MAPK10, CASP1, TNFRSF10B, BCL2L11, CASP4, CASP10, MAPK9, CASP3, CASP8, BBC3, BID, CASP14, CASP12

Caption: Apoptotic signaling pathways in lipotoxic hepatocyte. Hepatocyte treatment with the free fatty acid (FFA) palmitate causes ligand-independent clustering and activation of tumor necrosis factor (TNF)-related apoptosis-inducing ligand receptor 2 (TRAIL-R2), resulting in caspase-dependent cell death. Active caspase 8 cleaves Bid into its truncated form tBid, which translocates to mitochondria to promote the release of proapoptotic factors such as cytochrome c. FFA also causes endoplasmic reticulum stress, which via CAAT/enhancer binding homologous protein (CHOP) or c-Jun N-terminal kinase (JNK) up-regulates proapoptotic proteins p53 up-regulated modulator of apoptosis (PUMA) and Bim, and TRAIL-R2. Increased levels of PUMA and Bim facilitate hepatocyte cell death via the mitochondrial apoptotic pathway.
Paper: Death Receptor-Mediated Cell Death and Proinflammatory Signaling in Nonalcoholic Steatohepatitis. Petra Hirsova, et al. Cell Mol Gastroenterol Hepatol. 2015 Jan;1(1):17-27. PMC4340657, F2
Pathway figure: Apoptotic signaling pathways in lipotoxic hepatocyte
